Pathway figure: Schematic overview of TF signaling complexes
Paper: Inflammation, obesity, and thrombosis. Fahumiya Samad, et al. Blood. 2013 Nov 14;122(20):3415-3422. PMC3829115, F1
Candidate Homo sapiens genes, from OCR of the figure and alias matching: APC, TF, TFPI

Caption: Schematic overview of TF signaling complexes. The TF–FVIIa binary signaling complex signals via PAR2, whereas the ternary TF–FVIIa–FXa coagulation signaling complex activates both PAR2 and PAR1. TF pathway inhibitor inhibits the coagulation and signaling function of the ternary complex. Thrombin signals through PAR1 to induce inflammatory responses. Binding of aPC to EPCR switches the specificity of PAR1–thrombin signaling to mediate protective anti-inflammatory responses. Antibody 10H10 targets the TF–FVIIa binary signaling complex and disrupts the TF–integrin interaction.
